Left side:
- cholestanol [(5α)-cholestan-3β-ol]: CHEBI:86570; formula C27H48O, charge 0; SMILES CC(C)CCC[C@@H](C)[C@H]1CC[C@H]2[C@@H]3CC[C@H]4C[C@@H](O)CC[C@]4(C)[C@H]3CC[C@]12C
- reduced [NADPH--hemoprotein reductase]: GENERIC:11964; reactive part FMNH2 (CHEBI:57618)
- O2 [dioxygen]: CHEBI:15379; formula O2, charge 0; SMILES O=O
Right side:
- (22S)-22-hydroxycholestanol [(5α,22S)-22-hydroxycholestan-3β-ol]: CHEBI:188465; formula C27H48O2, charge 0; SMILES CC(C)CC[C@H](O)[C@@H](C)[C@H]1CC[C@H]2[C@@H]3CC[C@H]4C[C@@H](O)CC[C@]4(C)[C@H]3CC[C@]12C
- oxidized [NADPH--hemoprotein reductase]: GENERIC:11965; reactive part FMN (CHEBI:58210)
- H2O [water]: CHEBI:15377; formula H2O, charge 0; SMILES O
- H(+) [hydron]: CHEBI:15378; formula H, charge 1; SMILES [H+]
Reaction SMILES (left to right): [H][C@@]12CC[C@]3([H])[C@]([H])(CC[C@@]4(C)[C@@]3([H])CC[C@]4([H])[C@H](C)CCCC(C)C)[C@@]1(C)CC[C@H](O)C2.CC1=C(C)C=C2C(=C1)NC1=C(NC(=O)NC1=O)N2C[C@H](O)[C@H](O)[C@H](O)COP(=O)([O-])[O-].O=O>>[H][C@@]12CC[C@]3([H])[C@]([H])(CC[C@@]4(C)[C@@]3([H])CC[C@]4([H])[C@H](C)[C@@H](O)CCC(C)C)[C@@]1(C)CC[C@H](O)C2.CC1=C(C)C=C2C(=C1)/N=C1/C(=O)[N-]C(=O)N=C1N2C[C@H](O)[C@H](O)[C@H](O)COP(=O)([O-])[O-].[H]O[H].[H+]
Status: approved, chemically balanced.

Enzymes curated in Swiss-Prot (1 proteins, 1 organisms):
- Arabidopsis thaliana (Mouse-ear cress): CYP90B1, Steroid (22S)-hydroxylase (O64989; physiological direction left-to-right; experimental; PMID:16460510)

Literature: PMID:16460510

These participants make up RHEA:69871: cholestanol + reduced [NADPH--hemoprotein reductase] + O2 = (22S)-22-hydroxycholestanol + oxidized [NADPH--hemoprotein reductase] + H2O + H(+)
Gene Ontology function: GO:0160191 steroid 22S-hydroxylase activity
Cross-references: MetaCyc RXN-22834
Specific form of: a C27-steroid + reduced [NADPH--hemoprotein reductase] + O2 = a (22S)-22-hydroxy C27-steroid + oxidized [NADPH--hemoprotein reductase] + H2O + H(+) (RHEA:70059)
